TSPO (Homo sapiens): relations recorded in Comparative Toxicogenomics Database
Pathway Commons computed the links between genes from records about chemicals. Many just mean that two genes share a chemical or a treatment in the cited papers.

TSPO has its expression controlled by NOG [PMID 27188386]; TP53 [PMID 15016801].
TSPO has its state changed by AQP7 [PMID 11972053, 32406909]; AQP9 [PMID 11972053, 19341753, 32406909]; AS3MT [PMID 28537708, 32406909]; CTSL [PMID 23968587, 32406909]; GSTO1 [PMID 16930657, 32406909]; PNP [PMID 12928150, 19248796, 32406909]; SLCO1B1 [PMID 16479312, 32406909].
TSPO is affected by 17beta-estradiol [PMID 22217510]; 2,2',4,4'-Tetrabromodiphenyl ether [PMID 30714368]; 2,3,7,8-tetrachlorodibenzodioxine [PMID 12377990, 19684285, 20959002, 21215274, 33387578]; 4,4'-sulfonyldiphenol [PMID 34186270]; 5-aza-2'-deoxycytidine [PMID 23300844]; 5-fluorouracil; N-methyl-4-phenylpyridinium [PMID 24810058]; all-trans-retinoic acid [PMID 33167477]; aristolochic acid A [PMID 33212167]; arsenite(3-) [PMID 32406909]; benzo[a]pyrene [PMID 35412187]; bisphenol F [PMID 34186270]; butan-1-ol [PMID 29432896]; cadmium atom [PMID 35301059]; chloropicrin [PMID 26352163, 28476498]; cisplatin [PMID 23300844, 27392435]; cobalt dichloride [PMID 19320972]; cyclosporin A [PMID 25562108]; cytarabine [PMID 21198554]; dorsomorphin [PMID 27188386]; doxorubicin [PMID 26873546, 29803840]; entinostat [PMID 26272509, 27188386]; ethanol [PMID 29432896, 35412187]; fluorotelomer alcohol [PMID 23142464]; hydralazine [PMID 17183730].
TSPO is affected by hydrogen peroxide [PMID 21179406]; isobutanol [PMID 29432896]; lead(0) [PMID 28903495]; lipopolysaccharide [PMID 33205494]; methylmercury chloride [PMID 23179753, 27188386]; norethisterone acetate [PMID 22217510]; oxaliplatin [PMID 17762391]; panobinostat [PMID 26272509, 27188386]; phenobarbital [PMID 19159669]; picoxystrobin [PMID 23611293]; rotenone [PMID 29955902]; sodium arsenite [PMID 34032870]; thapsigargin [PMID 22378314]; trichostatin A [PMID 24935251, 26272509, 27188386]; triclosan [PMID 30510588]; tunicamycin [PMID 22378314]; valproic acid [PMID 17183730, 23179753, 24383497, 24935251, 25979313, 26272509 and 3 more]; vorinostat [PMID 27188386].
TSPO is in a complex with G3BP1.